Vitamin A
Macaca mulatta, Comparative Toxicogenomics Database, MeSH D014801

Vitamin A results in decreased stability of mRNA:
- SPRR1B (PMID 8253868)

Effects on cell and tissue processes:
- Vitamin A results in decreased cell differentiation, in Bronchi, Epithelial Cells, Cells, Cultured (PMID 8253868)
